Cytochrome c oxidase subunit 6B2 (gene COX6B2, UniProt Q6YFQ2, HMDBP03226, locus 19q13.42); also called COX VIb-2, CT59, Cancer/testis antigen 59, Cytochrome c oxidase subunit VIb isoform 2, Cytochrome c oxidase subunit VIb, testis-specific isoform

Organism: Homo sapiens
Type: enzyme
Location: Mitochondrion intermembrane space
General function: Involved in cytochrome-c oxidase activity
Specific function: Connects the two COX monomers into the physiological dimeric form
Domains: COX6B (PF02297)

Associated metabolites
Oxygen; Water

Gene Ontology
Component: mitochondrion; organelle; membrane-bounded organelle; intracellular membrane-bounded organelle
Function: oxidoreductase activity; heme-copper terminal oxidase activity; cytochrome-c oxidase activity; catalytic activity

References
PMID 14702039, PMID 15489334, PMID 12874793, PMID 15905330